Cadmium
Tachysurus fulvidraco, Comparative Toxicogenomics Database, MeSH D002104

Cadmium results in decreased expression of mRNA:
- LPL, PPARA, PPARG (PMID 24095957)

Cadmium affects the expression of mRNA:
- FASN, PGD (PMID 24095957)

Cadmium results in increased expression of mRNA:
- G6PD (PMID 24095957)

Cadmium results in increased activity of protein:
- LPL (PMID 24095957)
